JWS Online model achcar6


Abstract
Previous models of glycolysis in the sleeping sickness parasite Trypanosoma brucei assumed that the core part of glycolysis in this unicellular parasite is tightly compartimentalized within an organelle, the glycosome, which had previously been shown to contain most of the glycolytic enzymes. The glycosomes were assumed to be largely impermeable, and exchange of metabolites between the cytosol and the glycosome was assumed to be regulated by specific transporters in the glycosomal membrane. This tight compartmentalization was considered to be essential for parasite viability. Recently, size-specific metabolite pores were discovered in the membrane of glycosomes. These channels are proposed to allow smaller metabolites to diffuse across the membrane but not larger ones. In light of this new finding, we re-analyzed the model taking into account uncertainty about the topology of the metabolic system in T. brucei, as well as uncertainty about the values of all parameters of individual enzymatic reactions. Our analysis shows that these newly-discovered nonspecific pores are not necessarily incompatible with our current knowledge of the glycosomal metabolic system, provided that the known cytosolic activities of the glycosomal enzymes play an important role in the regulation of glycolytic fluxes and the concentration of metabolic intermediates of the pathway.

Compartments (id, dimensions, size)
default_compartment 3.0 1.0
Species (id, initial quantity, compartment)
ADPc 1.0
ADPg 1.0
AMPc 0.1
AMPg 0.1
ATPc 4.9
ATPg 4.9
BPGA13c 0.01
BPGA13g 0.4
DHAPc 4.6
DHAPg 4.6
Fru16BPc 0.01
Fru16BPg 13.0
Fru6Pc 0.2
Fru6Pg 0.2
GA3Pc 0.01
GA3Pg 0.14
Glc6Pc 0.8
Glc6Pg 0.8
Glcc 0.01
Glce 5.0
Glcg 0.01
Gly3Pc 1.5
Gly3Pg 1.5
Glyc 0.000001
Glye 0.000001
Glyg 0.000001
NADHg 0.1
NADg 3.9
PEPc 1.4
PGA2c 0.5
PGA3c 17.0
PGA3g 17.0
Pig 0.0
Pyrc 14.0
Pyre 0.0

Reactions (id, equation, then rate law)
AKc {2.0}ADPc = AMPc + ATPc

(AKcAKck1*ADPc^2-AKcAKck2*AMPc*ATPc)/cytosol
AKg {44.5116}ADPg = {22.2558}AMPg + {22.2558}ATPg

(AKgAKgk1*ADPg^2-AKgAKgk2*AMPg*ATPg)/cytosol
ALDg ALDg {22.2558}Fru16BPg = {22.2558}DHAPg + {22.2558}GA3Pg

(ALDgALDgVmax*Fru16BPg*(1.-(DHAPg*GA3Pg)/(ALDgALDgKeq*Fru16BPg)))/(ALDgALDgKmFru16BP*cytosol*(1.+ADPg/ALDgALDgKiADP+AMPg/ALDgALDgKiAMP+ATPg/ALDgALDgKiATP)*(1.+DHAPg/ALDgALDgKmDHAP+Fru16BPg/(ALDgALDgKmFru16BP*(1.+ADPg/ALDgALDgKiADP+AMPg/ALDgALDgKiAMP+ATPg/ALDgALDgKiATP))+GA3Pg/ALDgALDgKmGA3P+(DHAPg*GA3Pg)/(ALDgALDgKmDHAP*ALDgALDgKmGA3P)+(Fru16BPg*GA3Pg)/(ALDgALDgKiGA3P*ALDgALDgKmFru16BP*(1.+ADPg/ALDgALDgKiADP+AMPg/ALDgALDgKiAMP+ATPg/ALDgALDgKiATP))))
AMPtg {22.2558}AMPg = AMPc

(AMPtgAMPtgk*(-AMPc+AMPg))/cytosol
ATPuc ATPc = ADPc

(ATPucATPuck*ATPc)/(cytosol*ADPc)
BPGA13tg {22.2558}BPGA13g = BPGA13c

(BPGA13tgBPGA13tgk*(-BPGA13c+BPGA13g))/cytosol
DHAPtg DHAPc = {22.2558}DHAPg

(DHAPtgDHAPtgk*(DHAPc-DHAPg))/cytosol
ENOc PGA2c = PEPc

(ENOcENOcVmax*(1-PEPc/(ENOcENOcKeq*PGA2c))*PGA2c)/(cytosol*ENOcENOcKmPGA2*(1.+PEPc/ENOcENOcKmPEP+PGA2c/ENOcENOcKmPGA2))
F16BPtg {22.2558}Fru16BPg = Fru16BPc

(F16BPtgF16BPtgk*(-Fru16BPc+Fru16BPg))/cytosol
F6Ptg {22.2558}Fru6Pg = Fru6Pc

(F6PtgF6Ptgk*(-Fru6Pc+Fru6Pg))/cytosol
G3PDHg {22.2558}DHAPg + {22.2558}NADHg = {22.2558}Gly3Pg + {22.2558}NADg

(G3PDHgG3PDHgVmax*DHAPg*NADHg*(1.-(Gly3Pg*NADg)/(G3PDHgG3PDHgKeq*DHAPg*NADHg)))/(cytosol*G3PDHgG3PDHgKmDHAP*G3PDHgG3PDHgKmNADH*(1.+DHAPg/G3PDHgG3PDHgKmDHAP+Gly3Pg/G3PDHgG3PDHgKmGly3P)*(1.+NADHg/G3PDHgG3PDHgKmNADH+NADg/G3PDHgG3PDHgKmNAD))
G6Ptg {22.2558}Glc6Pg = Glc6Pc

(G6PtgG6Ptgk*(-Glc6Pc+Glc6Pg))/cytosol
GA3Ptg {22.2558}GA3Pg = GA3Pc

(GA3PtgGA3Ptgk*(-GA3Pc+GA3Pg))/cytosol
GAPDHg Pig + {22.2558}GA3Pg + {22.2558}NADg = {22.2558}BPGA13g + {22.2558}NADHg

(GAPDHgGAPDHgVmax*GA3Pg*NADg*(1.-(NADHg*BPGA13g)/(GAPDHgGAPDHgKeq*GA3Pg*NADg)))/(cytosol*GAPDHgGAPDHgKmGA3P*GAPDHgGAPDHgKmNAD*(1.+NADHg/GAPDHgGAPDHgKmNADH+NADg/GAPDHgGAPDHgKmNAD)*(1.+GA3Pg/GAPDHgGAPDHgKmGA3P+BPGA13g/GAPDHgGAPDHgKmBPGA13))
GKg {22.2558}ADPg + {22.2558}Gly3Pg = {22.2558}ATPg + {22.2558}Glyg

(GKgGKgVmax*ADPg*Gly3Pg*(1.-(ATPg*Glyg)/(GKgGKgKeq*ADPg*Gly3Pg)))/(cytosol*GKgGKgKmADP*GKgGKgKmGly3P*(1.+ADPg/GKgGKgKmADP+ATPg/GKgGKgKmATP)*(1.+Gly3Pg/GKgGKgKmGly3P+Glyg/GKgGKgKmGly))
GPOc Gly3Pc = DHAPc

(GPOcGPOcVmax*Gly3Pc)/(cytosol*GPOcGPOcKmGly3P*(1.+((1.+SHAM/GPOcGPOcKiSHAM)*Gly3Pc)/GPOcGPOcKmGly3P))
GlcTc Glce = Glcc

(GlcTcGlcTcVmax*(Glce-Glcc))/(cytosol*(GlcTcGlcTcKmGlc+Glce+Glcc+(GlcTcGlcTcalpha*Glce*Glcc)/GlcTcGlcTcKmGlc))
GlcTg Glcc = {22.2558}Glcg

(GlcTgGlcTgk*Glcc-GlcTgGlcTgk*Glcg)/cytosol
Gly3Ptg {22.2558}Gly3Pg = Gly3Pc

(Gly3PtgGly3Ptgk*(-Gly3Pc+Gly3Pg))/cytosol
GlyTc Glyc = Glye

(GlyTcGlyTck*(-Glye+Glyc)+(GlyTcGlyTcVrmax*GlyTcGlyTcy*(-Glye+Glyc))/(GlyTcGlyTcKmGlye*GlyTcGlyTcy+GlyTcGlyTcy*Glye+Glyc+(GlyTcGlyTcx*(1.-GlyTcGlyTcx+GlyTcGlyTcy)*Glye*Glyc)/(GlyTcGlyTcKmGlye*GlyTcGlyTcy)))/cytosol
Glytg {22.2558}Glyg = Glyc

(GlytgGlytgk*(-Glyc+Glyg))/cytosol
HXKg {22.2558}ATPg + {22.2558}Glcg = {22.2558}ADPg + {22.2558}Glc6Pg

(HXKgHXKgVmax*ATPg*(1.-(ADPg*Glc6Pg)/(HXKgHXKgKeq*ATPg*Glcg))*Glcg)/(cytosol*HXKgHXKgKmATP*HXKgHXKgKmGlc*(1.+ADPg/HXKgHXKgKmADP+ATPg/HXKgHXKgKmATP)*(1.+Glc6Pg/HXKgHXKgKmGlc6P+Glcg/HXKgHXKgKmGlc))
PFKg {22.2558}ATPg + {22.2558}Fru6Pg = {22.2558}ADPg + {22.2558}Fru16BPg

(PFKgPFKgKi1*PFKgPFKgVmax*ATPg*(1.-(ADPg*Fru16BPg)/(PFKgPFKgKeq*ATPg*Fru6Pg))*Fru6Pg)/(cytosol*PFKgPFKgKmATP*PFKgPFKgKmFru6P*(PFKgPFKgKi1+Fru16BPg)*(PFKgPFKgKsATP/PFKgPFKgKmATP+ADPg/PFKgPFKgKmADP+ATPg/PFKgPFKgKmATP+(ADPg*Fru16BPg)/(PFKgPFKgKi2*PFKgPFKgKmADP)+Fru6Pg/PFKgPFKgKmFru6P+(ATPg*Fru6Pg)/(PFKgPFKgKmATP*PFKgPFKgKmFru6P)))
PGA3Tg {22.2558}PGA3g = PGA3c

(-(PGA3TgPGA3Tgk*PGA3c)+PGA3TgPGA3Tgk*PGA3g)/cytosol
PGAMc PGA3c = PGA2c

(PGAMcPGAMcVmax*(1-PGA2c/(PGAMcPGAMcKeq*PGA3c))*PGA3c)/(cytosol*PGAMcPGAMcKmPGA3*(1.+PGA2c/PGAMcPGAMcKmPGA2+PGA3c/PGAMcPGAMcKmPGA3))
PGIg {22.2558}Glc6Pg = {22.2558}Fru6Pg

(PGIgPGIgVmax*(1-Fru6Pg/(PGIgPGIgKeq*Glc6Pg))*Glc6Pg)/(cytosol*PGIgPGIgKmGlc6P*(1.+Fru6Pg/PGIgPGIgKmFru6P+Glc6Pg/PGIgPGIgKmGlc6P))
PGKg {22.2558}BPGA13g + {22.2558}ADPg = {22.2558}PGA3g + {22.2558}ATPg

(PGKgPGKgVmax*ADPg*BPGA13g*(1.-(ATPg*PGA3g)/(PGKgPGKgKeq*ADPg*BPGA13g)))/(cytosol*PGKgPGKgKmADP*PGKgPGKgKmBPGA13*(1.+ADPg/PGKgPGKgKmADP+ATPg/PGKgPGKgKmATP)*(1.+BPGA13g/PGKgPGKgKmBPGA13+PGA3g/PGKgPGKgKmPGA3))
PYKc ADPc + PEPc = ATPc + Pyrc

(PYKcPYKcVmax*ADPc*(PEPc/(PYKcPYKcKmPEP*(1.+ADPc/PYKcPYKcKiADP+ATPc/PYKcPYKcKiATP)))^PYKcPYKcn*(1.-(ATPc*Pyrc)/(PYKcPYKcKeq*ADPc*PEPc)))/(cytosol*PYKcPYKcKmADP*(1.+ADPc/PYKcPYKcKmADP+ATPc/PYKcPYKcKmATP)*(1.+(PEPc/(PYKcPYKcKmPEP*(1.+ADPc/PYKcPYKcKiADP+ATPc/PYKcPYKcKiATP)))^PYKcPYKcn+Pyrc/PYKcPYKcKmPyr))
PyrTc Pyrc = Pyre

(PyrTcPyrTcVmax*Pyrc)/(cytosol*PyrTcPyrTcKmPyr*(1.+Pyrc/PyrTcPyrTcKmPyr))
TPIg {22.2558}DHAPg = {22.2558}GA3Pg

(TPIgTPIgVmax*DHAPg*(1-GA3Pg/(TPIgTPIgKeq*DHAPg)))/(cytosol*TPIgTPIgKmDHAP*(1.+DHAPg/TPIgTPIgKmDHAP+GA3Pg/TPIgTPIgKmGA3P))

Global parameters

Id Value
AKcAKck1 442.0
AKcAKck2 1000.0
AKgAKgk1 442.0
AKgAKgk2 1000.0
ALDgALDgKeq 0.084
ALDgALDgKiADP 1.51
ALDgALDgKiAMP 3.65
ALDgALDgKiATP 0.68
ALDgALDgKiGA3P 0.098
ALDgALDgKmDHAP 0.015
ALDgALDgKmFru16BP 0.009
ALDgALDgKmGA3P 0.067
ALDgALDgVmax 560.0
AMPtgAMPtgk 1000.0
ATPucATPuck 50.0
BPGA13tgBPGA13tgk 1000.0
DHAPtgDHAPtgk 1000.0
ENOcENOcKeq 4.12
ENOcENOcKmPEP 0.24
ENOcENOcKmPGA2 0.054
ENOcENOcVmax 598.0
EXTERNAL 0.0
F16BPtgF16BPtgk 1000.0
F6PtgF6Ptgk 1000.0
G3PDHgG3PDHgKeq 17085.0
G3PDHgG3PDHgKmDHAP 0.1
G3PDHgG3PDHgKmGly3P 2.0
G3PDHgG3PDHgKmNAD 0.4
G3PDHgG3PDHgKmNADH 0.01
G3PDHgG3PDHgVmax 465.0
G6PtgG6Ptgk 1000.0
GA3PtgGA3Ptgk 1000.0
GAPDHgGAPDHgKeq 0.066
GAPDHgGAPDHgKmBPGA13 0.1
GAPDHgGAPDHgKmGA3P 0.15
GAPDHgGAPDHgKmNAD 0.45
GAPDHgGAPDHgKmNADH 0.02
GAPDHgGAPDHgVmax 720.9
GKgGKgKeq 0.000837
GKgGKgKmADP 0.56
GKgGKgKmATP 0.24
GKgGKgKmGly 0.44
GKgGKgKmGly3P 3.83
GKgGKgVmax 200.0
GPOcGPOcKiSHAM 0.021
GPOcGPOcKmGly3P 1.7
GPOcGPOcVmax 368.0
GlcTcGlcTcKmGlc 1.1
GlcTcGlcTcVmax 111.7
GlcTcGlcTcalpha 0.75
GlcTgGlcTgk 250000.0
Gly3PtgGly3Ptgk 1000.0
GlyTcGlyTcKmGlye 0.17
GlyTcGlyTcVrmax 85.0
GlyTcGlyTck 8.5
GlyTcGlyTcx 1.0
GlyTcGlyTcy 1.0
GlytgGlytgk 1000.0
HXKgHXKgKeq 759.0
HXKgHXKgKmADP 0.126
HXKgHXKgKmATP 0.116
HXKgHXKgKmGlc 0.1
HXKgHXKgKmGlc6P 12.0
HXKgHXKgVmax 1929.0
O2c 1.0
PFKgPFKgKeq 1035.0
PFKgPFKgKi1 15.8
PFKgPFKgKi2 10.7
PFKgPFKgKmADP 1.0
PFKgPFKgKmATP 0.0648
PFKgPFKgKmFru6P 0.999
PFKgPFKgKsATP 0.0393
PFKgPFKgVmax 1708.0
PGA3TgPGA3Tgk 250.0
PGAMcPGAMcKeq 0.17
PGAMcPGAMcKmPGA2 0.16
PGAMcPGAMcKmPGA3 0.15
PGAMcPGAMcVmax 225.0
PGIgPGIgKeq 0.46
PGIgPGIgKmFru6P 0.12
PGIgPGIgKmGlc6P 0.4
PGIgPGIgVmax 1305.0
PGKgPGKgKeq 3376.0
PGKgPGKgKmADP 0.1
PGKgPGKgKmATP 0.29
PGKgPGKgKmBPGA13 0.003
PGKgPGKgKmPGA3 1.62
PGKgPGKgVmax 2862.0
PYKcPYKcKeq 10800.0
PYKcPYKcKiADP 0.64
PYKcPYKcKiATP 0.57
PYKcPYKcKmADP 0.114
PYKcPYKcKmATP 15.0
PYKcPYKcKmPEP 0.34
PYKcPYKcKmPyr 50.0
PYKcPYKcVmax 1020.0
PYKcPYKcn 2.5
PyrTcPyrTcKmPyr 1.96
PyrTcPyrTcVmax 230.0
SHAM 0.0
TPIgTPIgKeq 0.046
TPIgTPIgKmDHAP 1.2
TPIgTPIgKmGA3P 0.25
TPIgTPIgVmax 999.3
cytosol 5.4549
default 1.0
glycosome 0.2451

Local parameters

Id Value Reaction

Assignment rules

Rate rules

Algebraic rules

Trigger Assignments